References for The Endoplasmic Reticulum (ER)-Plasma Membrane (PM) Junctional Competence Regulator (TMEM110) Family (TC 8.A.65)

Jing, J., L. He, A. Sun, A. Quintana, Y. Ding, G. Ma, P. Tan, X. Liang, X. Zheng, L. Chen, X. Shi, S.L. Zhang, L. Zhong, Y. Huang, M.Q. Dong, C.L. Walker, P.G. Hogan, Y. Wang, and Y. Zhou. (2015). Proteomic mapping of ER-PM junctions identifies STIMATE as a regulator of Ca²⁺ influx. Nat. Cell Biol. 17: 1339-1347.
Quintana A., Rajanikanth V., Farber-Katz S., Gudlur A., Zhang C., Jing J., Zhou Y., Rao A. and Hogan PG. (2015). TMEM110 regulates the maintenance and remodeling of mammalian ER-plasma membrane junctions competent for STIM-ORAI signaling. Proc Natl Acad Sci U S A. 112(51):E7083-92.